Pathway: tetrahydrofolate interconversion
Organism: Brucella ovis (strain ATCC 25840 / 63/290 / NCTC 10512)

Class: One-carbon metabolism

Member: Bifunctional protein FolD, gene folD (BOV_A0731), UniProt A5VV73, EC 1.5.1.5, 3.5.4.9
  (6R)-5,10-methylene-5,6,7,8-tetrahydrofolate + NADP(+) = (6R)-5,10-methenyltetrahydrofolate + NADPH [RHEA:22812]
  (6R)-5,10-methenyltetrahydrofolate + H2O = (6R)-10-formyltetrahydrofolate + H(+) [RHEA:23700]
  Evidence for the pathway: by sequence model
Member: Serine hydroxymethyltransferase, gene glyA (BOV_0758), UniProt A5VPU7, EC 2.1.2.1
  (6R)-5,10-methylene-5,6,7,8-tetrahydrofolate + glycine + H2O = (6S)-5,6,7,8-tetrahydrofolate + L-serine [RHEA:15481]
  Cofactors: pyridoxal 5'-phosphate
  Location: Cytoplasm
  Evidence for the pathway: by sequence model
